Left side:
- N(6)-methacrylyl-L-lysyl-[protein]: GENERIC:20156; reactive part N(6)-(2-methylpropenoyl)-L-lysine residue (CHEBI:233147)
- H2O [water]: CHEBI:15377; formula H2O, charge 0; SMILES O
Right side:
- 2-methylprop-2-enoate [methacrylate]: CHEBI:25218; formula C4H5O2, charge -1; SMILES C=C(C)C(=O)[O-]
- L-lysyl-[protein]: GENERIC:9752; reactive part L-lysine residue (CHEBI:29969)
Reaction SMILES (left to right): *N[C@@H](CCCCNC(=O)C(=C)C)C(*)=O.[H]O[H]>>C=C(C)C(=O)[O-].*N[C@@H](CCCC[NH3+])C(*)=O
Status: approved, chemically balanced.

Literature: PMID:29731425

These participants make up RHEA:83551: N(6)-methacrylyl-L-lysyl-[protein] + H2O = 2-methylprop-2-enoate + L-lysyl-[protein]
Specific form of: N(6)-acyl-L-lysyl-[protein] + H2O = a carboxylate + L-lysyl-[protein] (RHEA:85139)
